A drug group

Class
Neuropsychiatric agent
DG01968  Antidementia agent

Name of this drug group: Anti-amyloid beta antibody
KEGG drug group DG03386

Members
D10541  Aducanumab (USAN); Aducanumab (genetical recombination) (JAN)
D11678  Lecanemab (USAN); Lecanemab (genetical recombination) (JAN)  <JP/US>
D11500  Donanemab (USAN/INN); Donanemab (genetical recombination) (JAN)  <JP/US>
